Diethylhexyl Phthalate
Chlorocebus aethiops, Comparative Toxicogenomics Database, MeSH D004051

Diethylhexyl Phthalate metabolite results in increased activity of protein:
- PPARA (PMID 16954067)
